Curated chemical-gene interactions, Comparative Toxicogenomics Database (part 4 of 16)
Organism: Mus musculus

- [2,4,4'-trichlorobiphenyl co-treated with the compound co-treated with 2,4,5,2',5'-pentachlorobiphenyl co-treated with 2,2',3',4,4',5-hexachlorobiphenyl co-treated with 2,4,5,2',4',5'-hexachlorobiphenyl co-treated with PCB 180] results in increased expression of CORT mRNA (PMID 25510870)
- [2,4,4'-trichlorobiphenyl co-treated with the compound co-treated with 2,4,5,2',5'-pentachlorobiphenyl co-treated with 2,2',3',4,4',5-hexachlorobiphenyl co-treated with 2,4,5,2',4',5'-hexachlorobiphenyl co-treated with PCB 180] results in decreased expression of COX4I1 mRNA (PMID 25510870)
- [2,4,4'-trichlorobiphenyl co-treated with the compound co-treated with 2,4,5,2',5'-pentachlorobiphenyl co-treated with 2,2',3',4,4',5-hexachlorobiphenyl co-treated with 2,4,5,2',4',5'-hexachlorobiphenyl co-treated with PCB 180] results in decreased expression of COX6B2 mRNA (PMID 25510870)
- [2,4,4'-trichlorobiphenyl co-treated with the compound co-treated with 2,4,5,2',5'-pentachlorobiphenyl co-treated with 2,2',3',4,4',5-hexachlorobiphenyl co-treated with 2,4,5,2',4',5'-hexachlorobiphenyl co-treated with PCB 180] results in decreased expression of COX7A1 mRNA (PMID 25510870)
- [2,4,4'-trichlorobiphenyl co-treated with the compound co-treated with 2,4,5,2',5'-pentachlorobiphenyl co-treated with 2,2',3',4,4',5-hexachlorobiphenyl co-treated with 2,4,5,2',4',5'-hexachlorobiphenyl co-treated with PCB 180] results in decreased expression of CPA2 mRNA (PMID 25510870)
- [2,4,4'-trichlorobiphenyl co-treated with the compound co-treated with 2,4,5,2',5'-pentachlorobiphenyl co-treated with 2,2',3',4,4',5-hexachlorobiphenyl co-treated with 2,4,5,2',4',5'-hexachlorobiphenyl co-treated with PCB 180] results in increased expression of CPAP mRNA (PMID 25510870)
- [2,4,4'-trichlorobiphenyl co-treated with the compound co-treated with 2,4,5,2',5'-pentachlorobiphenyl co-treated with 2,2',3',4,4',5-hexachlorobiphenyl co-treated with 2,4,5,2',4',5'-hexachlorobiphenyl co-treated with PCB 180] results in increased expression of CPNE1 mRNA (PMID 25510870)
- [2,4,4'-trichlorobiphenyl co-treated with the compound co-treated with 2,4,5,2',5'-pentachlorobiphenyl co-treated with 2,2',3',4,4',5-hexachlorobiphenyl co-treated with 2,4,5,2',4',5'-hexachlorobiphenyl co-treated with PCB 180] results in decreased expression of CPNE9 mRNA (PMID 25510870)
- [2,4,4'-trichlorobiphenyl co-treated with the compound co-treated with 2,4,5,2',5'-pentachlorobiphenyl co-treated with 2,2',3',4,4',5-hexachlorobiphenyl co-treated with 2,4,5,2',4',5'-hexachlorobiphenyl co-treated with PCB 180] results in decreased expression of CPSF4L mRNA (PMID 25510870)
- [2,4,4'-trichlorobiphenyl co-treated with the compound co-treated with 2,4,5,2',5'-pentachlorobiphenyl co-treated with 2,2',3',4,4',5-hexachlorobiphenyl co-treated with 2,4,5,2',4',5'-hexachlorobiphenyl co-treated with PCB 180] results in increased expression of CPTP mRNA (PMID 25510870)
- [2,4,4'-trichlorobiphenyl co-treated with the compound co-treated with 2,4,5,2',5'-pentachlorobiphenyl co-treated with 2,2',3',4,4',5-hexachlorobiphenyl co-treated with 2,4,5,2',4',5'-hexachlorobiphenyl co-treated with PCB 180] results in decreased expression of CRB3 mRNA (PMID 25510870)
- [2,4,4'-trichlorobiphenyl co-treated with the compound co-treated with 2,4,5,2',5'-pentachlorobiphenyl co-treated with 2,2',3',4,4',5-hexachlorobiphenyl co-treated with 2,4,5,2',4',5'-hexachlorobiphenyl co-treated with PCB 180] results in decreased expression of CREBL2 mRNA (PMID 25510870)
- [2,4,4'-trichlorobiphenyl co-treated with the compound co-treated with 2,4,5,2',5'-pentachlorobiphenyl co-treated with 2,2',3',4,4',5-hexachlorobiphenyl co-treated with 2,4,5,2',4',5'-hexachlorobiphenyl co-treated with PCB 180] results in decreased expression of CRHR2 mRNA (PMID 25510870)
- [2,4,4'-trichlorobiphenyl co-treated with the compound co-treated with 2,4,5,2',5'-pentachlorobiphenyl co-treated with 2,2',3',4,4',5-hexachlorobiphenyl co-treated with 2,4,5,2',4',5'-hexachlorobiphenyl co-treated with PCB 180] results in decreased expression of CRIPTO mRNA (PMID 25510870)
- [2,4,4'-trichlorobiphenyl co-treated with the compound co-treated with 2,4,5,2',5'-pentachlorobiphenyl co-treated with 2,2',3',4,4',5-hexachlorobiphenyl co-treated with 2,4,5,2',4',5'-hexachlorobiphenyl co-treated with PCB 180] results in decreased expression of CRLF1 mRNA (PMID 25510870)
- [2,4,4'-trichlorobiphenyl co-treated with the compound co-treated with 2,4,5,2',5'-pentachlorobiphenyl co-treated with 2,2',3',4,4',5-hexachlorobiphenyl co-treated with 2,4,5,2',4',5'-hexachlorobiphenyl co-treated with PCB 180] results in decreased expression of CRTAM mRNA (PMID 25510870)
- [2,4,4'-trichlorobiphenyl co-treated with the compound co-treated with 2,4,5,2',5'-pentachlorobiphenyl co-treated with 2,2',3',4,4',5-hexachlorobiphenyl co-treated with 2,4,5,2',4',5'-hexachlorobiphenyl co-treated with PCB 180] results in decreased expression of CRYAB mRNA (PMID 25510870)
- [2,4,4'-trichlorobiphenyl co-treated with the compound co-treated with 2,4,5,2',5'-pentachlorobiphenyl co-treated with 2,2',3',4,4',5-hexachlorobiphenyl co-treated with 2,4,5,2',4',5'-hexachlorobiphenyl co-treated with PCB 180] results in decreased expression of CRYBB2 mRNA (PMID 25510870)
- [2,4,4'-trichlorobiphenyl co-treated with the compound co-treated with 2,4,5,2',5'-pentachlorobiphenyl co-treated with 2,2',3',4,4',5-hexachlorobiphenyl co-treated with 2,4,5,2',4',5'-hexachlorobiphenyl co-treated with PCB 180] results in increased expression of CRYBG3 mRNA (PMID 25510870)
- [2,4,4'-trichlorobiphenyl co-treated with the compound co-treated with 2,4,5,2',5'-pentachlorobiphenyl co-treated with 2,2',3',4,4',5-hexachlorobiphenyl co-treated with 2,4,5,2',4',5'-hexachlorobiphenyl co-treated with PCB 180] results in decreased expression of CSDC2 mRNA (PMID 25510870)
- [2,4,4'-trichlorobiphenyl co-treated with the compound co-treated with 2,4,5,2',5'-pentachlorobiphenyl co-treated with 2,2',3',4,4',5-hexachlorobiphenyl co-treated with 2,4,5,2',4',5'-hexachlorobiphenyl co-treated with PCB 180] results in decreased expression of CSMD3 mRNA (PMID 25510870)
- [2,4,4'-trichlorobiphenyl co-treated with the compound co-treated with 2,4,5,2',5'-pentachlorobiphenyl co-treated with 2,2',3',4,4',5-hexachlorobiphenyl co-treated with 2,4,5,2',4',5'-hexachlorobiphenyl co-treated with PCB 180] results in decreased expression of CSN3 mRNA (PMID 25510870)
- [2,4,4'-trichlorobiphenyl co-treated with the compound co-treated with 2,4,5,2',5'-pentachlorobiphenyl co-treated with 2,2',3',4,4',5-hexachlorobiphenyl co-treated with 2,4,5,2',4',5'-hexachlorobiphenyl co-treated with PCB 180] results in increased expression of CSPP1 mRNA (PMID 25510870)
- [2,4,4'-trichlorobiphenyl co-treated with the compound co-treated with 2,4,5,2',5'-pentachlorobiphenyl co-treated with 2,2',3',4,4',5-hexachlorobiphenyl co-treated with 2,4,5,2',4',5'-hexachlorobiphenyl co-treated with PCB 180] results in decreased expression of CSRP1 mRNA (PMID 25510870)
- [2,4,4'-trichlorobiphenyl co-treated with the compound co-treated with 2,4,5,2',5'-pentachlorobiphenyl co-treated with 2,2',3',4,4',5-hexachlorobiphenyl co-treated with 2,4,5,2',4',5'-hexachlorobiphenyl co-treated with PCB 180] results in decreased expression of CST13 mRNA (PMID 25510870)
- [2,4,4'-trichlorobiphenyl co-treated with the compound co-treated with 2,4,5,2',5'-pentachlorobiphenyl co-treated with 2,2',3',4,4',5-hexachlorobiphenyl co-treated with 2,4,5,2',4',5'-hexachlorobiphenyl co-treated with PCB 180] results in decreased expression of CST3 mRNA (PMID 25510870)
- [2,4,4'-trichlorobiphenyl co-treated with the compound co-treated with 2,4,5,2',5'-pentachlorobiphenyl co-treated with 2,2',3',4,4',5-hexachlorobiphenyl co-treated with 2,4,5,2',4',5'-hexachlorobiphenyl co-treated with PCB 180] results in decreased expression of CST6 mRNA (PMID 25510870)
- [2,4,4'-trichlorobiphenyl co-treated with the compound co-treated with 2,4,5,2',5'-pentachlorobiphenyl co-treated with 2,2',3',4,4',5-hexachlorobiphenyl co-treated with 2,4,5,2',4',5'-hexachlorobiphenyl co-treated with PCB 180] results in decreased expression of CTF2 mRNA (PMID 25510870)
- [2,4,4'-trichlorobiphenyl co-treated with the compound co-treated with 2,4,5,2',5'-pentachlorobiphenyl co-treated with 2,2',3',4,4',5-hexachlorobiphenyl co-treated with 2,4,5,2',4',5'-hexachlorobiphenyl co-treated with PCB 180] results in decreased expression of CTNND1 mRNA (PMID 25510870)
- [2,4,4'-trichlorobiphenyl co-treated with the compound co-treated with 2,4,5,2',5'-pentachlorobiphenyl co-treated with 2,2',3',4,4',5-hexachlorobiphenyl co-treated with 2,4,5,2',4',5'-hexachlorobiphenyl co-treated with PCB 180] results in decreased expression of CTRC mRNA (PMID 25510870)
- [2,4,4'-trichlorobiphenyl co-treated with the compound co-treated with 2,4,5,2',5'-pentachlorobiphenyl co-treated with 2,2',3',4,4',5-hexachlorobiphenyl co-treated with 2,4,5,2',4',5'-hexachlorobiphenyl co-treated with PCB 180] results in increased expression of CTXN1 mRNA (PMID 25510870)
- [2,4,4'-trichlorobiphenyl co-treated with the compound co-treated with 2,4,5,2',5'-pentachlorobiphenyl co-treated with 2,2',3',4,4',5-hexachlorobiphenyl co-treated with 2,4,5,2',4',5'-hexachlorobiphenyl co-treated with PCB 180] results in decreased expression of CUTAL mRNA (PMID 25510870)
- [2,4,4'-trichlorobiphenyl co-treated with the compound co-treated with 2,4,5,2',5'-pentachlorobiphenyl co-treated with 2,2',3',4,4',5-hexachlorobiphenyl co-treated with 2,4,5,2',4',5'-hexachlorobiphenyl co-treated with PCB 180] results in increased expression of CXCL12 mRNA (PMID 25510870)
- [2,4,4'-trichlorobiphenyl co-treated with the compound co-treated with 2,4,5,2',5'-pentachlorobiphenyl co-treated with 2,2',3',4,4',5-hexachlorobiphenyl co-treated with 2,4,5,2',4',5'-hexachlorobiphenyl co-treated with PCB 180] results in decreased expression of CYCT mRNA (PMID 25510870)
- [2,4,4'-trichlorobiphenyl co-treated with the compound co-treated with 2,4,5,2',5'-pentachlorobiphenyl co-treated with 2,2',3',4,4',5-hexachlorobiphenyl co-treated with 2,4,5,2',4',5'-hexachlorobiphenyl co-treated with PCB 180] results in decreased expression of CYP11B1 mRNA (PMID 25510870)
- [2,4,4'-trichlorobiphenyl co-treated with the compound co-treated with 2,4,5,2',5'-pentachlorobiphenyl co-treated with 2,2',3',4,4',5-hexachlorobiphenyl co-treated with 2,4,5,2',4',5'-hexachlorobiphenyl co-treated with PCB 180] results in decreased expression of CYP17A1 mRNA (PMID 25510870)
- the compound inhibits the reaction [Tetrachlorodibenzodioxin results in increased expression of CYP1A1 mRNA] (PMID 12051995)
- [2,4,4'-trichlorobiphenyl co-treated with the compound co-treated with 2,4,5,2',5'-pentachlorobiphenyl co-treated with 2,2',3',4,4',5-hexachlorobiphenyl co-treated with 2,4,5,2',4',5'-hexachlorobiphenyl co-treated with PCB 180] results in increased expression of CYP20A1 mRNA (PMID 25510870)
- [2,4,4'-trichlorobiphenyl co-treated with the compound co-treated with 2,4,5,2',5'-pentachlorobiphenyl co-treated with 2,2',3',4,4',5-hexachlorobiphenyl co-treated with 2,4,5,2',4',5'-hexachlorobiphenyl co-treated with PCB 180] results in increased expression of CYP27B1 mRNA (PMID 25510870)
- [2,4,4'-trichlorobiphenyl co-treated with the compound co-treated with 2,4,5,2',5'-pentachlorobiphenyl co-treated with 2,2',3',4,4',5-hexachlorobiphenyl co-treated with 2,4,5,2',4',5'-hexachlorobiphenyl co-treated with PCB 180] results in decreased expression of CYP2B9 mRNA (PMID 25510870)
- [2,4,4'-trichlorobiphenyl co-treated with the compound co-treated with 2,4,5,2',5'-pentachlorobiphenyl co-treated with 2,2',3',4,4',5-hexachlorobiphenyl co-treated with 2,4,5,2',4',5'-hexachlorobiphenyl co-treated with PCB 180] results in decreased expression of CYP2C38 mRNA (PMID 25510870)
- [2,4,4'-trichlorobiphenyl co-treated with the compound co-treated with 2,4,5,2',5'-pentachlorobiphenyl co-treated with 2,2',3',4,4',5-hexachlorobiphenyl co-treated with 2,4,5,2',4',5'-hexachlorobiphenyl co-treated with PCB 180] results in decreased expression of CYP2D34 mRNA (PMID 25510870)
- [2,4,4'-trichlorobiphenyl co-treated with the compound co-treated with 2,4,5,2',5'-pentachlorobiphenyl co-treated with 2,2',3',4,4',5-hexachlorobiphenyl co-treated with 2,4,5,2',4',5'-hexachlorobiphenyl co-treated with PCB 180] results in decreased expression of CYP2J13 mRNA (PMID 25510870)
- [2,4,4'-trichlorobiphenyl co-treated with the compound co-treated with 2,4,5,2',5'-pentachlorobiphenyl co-treated with 2,2',3',4,4',5-hexachlorobiphenyl co-treated with 2,4,5,2',4',5'-hexachlorobiphenyl co-treated with PCB 180] results in decreased expression of CYP2R1 mRNA (PMID 25510870)
- [2,4,4'-trichlorobiphenyl co-treated with the compound co-treated with 2,4,5,2',5'-pentachlorobiphenyl co-treated with 2,2',3',4,4',5-hexachlorobiphenyl co-treated with 2,4,5,2',4',5'-hexachlorobiphenyl co-treated with PCB 180] results in decreased expression of CYP46A1 mRNA (PMID 25510870)
- [2,4,4'-trichlorobiphenyl co-treated with the compound co-treated with 2,4,5,2',5'-pentachlorobiphenyl co-treated with 2,2',3',4,4',5-hexachlorobiphenyl co-treated with 2,4,5,2',4',5'-hexachlorobiphenyl co-treated with PCB 180] results in decreased expression of CYSTM1 mRNA (PMID 25510870)
- [2,4,4'-trichlorobiphenyl co-treated with the compound co-treated with 2,4,5,2',5'-pentachlorobiphenyl co-treated with 2,2',3',4,4',5-hexachlorobiphenyl co-treated with 2,4,5,2',4',5'-hexachlorobiphenyl co-treated with PCB 180] results in increased expression of D10BWG1070E mRNA (PMID 25510870)
- [2,4,4'-trichlorobiphenyl co-treated with the compound co-treated with 2,4,5,2',5'-pentachlorobiphenyl co-treated with 2,2',3',4,4',5-hexachlorobiphenyl co-treated with 2,4,5,2',4',5'-hexachlorobiphenyl co-treated with PCB 180] results in increased expression of D11ERTD726E mRNA (PMID 25510870)
- [2,4,4'-trichlorobiphenyl co-treated with the compound co-treated with 2,4,5,2',5'-pentachlorobiphenyl co-treated with 2,2',3',4,4',5-hexachlorobiphenyl co-treated with 2,4,5,2',4',5'-hexachlorobiphenyl co-treated with PCB 180] results in decreased expression of D3ERTD711E mRNA (PMID 25510870)
- [2,4,4'-trichlorobiphenyl co-treated with the compound co-treated with 2,4,5,2',5'-pentachlorobiphenyl co-treated with 2,2',3',4,4',5-hexachlorobiphenyl co-treated with 2,4,5,2',4',5'-hexachlorobiphenyl co-treated with PCB 180] results in increased expression of D4ERTD681E mRNA (PMID 25510870)
- [2,4,4'-trichlorobiphenyl co-treated with the compound co-treated with 2,4,5,2',5'-pentachlorobiphenyl co-treated with 2,2',3',4,4',5-hexachlorobiphenyl co-treated with 2,4,5,2',4',5'-hexachlorobiphenyl co-treated with PCB 180] results in increased expression of D5ERTD798E mRNA (PMID 25510870)
- [2,4,4'-trichlorobiphenyl co-treated with the compound co-treated with 2,4,5,2',5'-pentachlorobiphenyl co-treated with 2,2',3',4,4',5-hexachlorobiphenyl co-treated with 2,4,5,2',4',5'-hexachlorobiphenyl co-treated with PCB 180] results in increased expression of D8ERTD158E mRNA (PMID 25510870)
- [2,4,4'-trichlorobiphenyl co-treated with the compound co-treated with 2,4,5,2',5'-pentachlorobiphenyl co-treated with 2,2',3',4,4',5-hexachlorobiphenyl co-treated with 2,4,5,2',4',5'-hexachlorobiphenyl co-treated with PCB 180] results in decreased expression of DAB1 mRNA (PMID 25510870)
- [2,4,4'-trichlorobiphenyl co-treated with the compound co-treated with 2,4,5,2',5'-pentachlorobiphenyl co-treated with 2,2',3',4,4',5-hexachlorobiphenyl co-treated with 2,4,5,2',4',5'-hexachlorobiphenyl co-treated with PCB 180] results in increased expression of DACH1 mRNA (PMID 25510870)
- [2,4,4'-trichlorobiphenyl co-treated with the compound co-treated with 2,4,5,2',5'-pentachlorobiphenyl co-treated with 2,2',3',4,4',5-hexachlorobiphenyl co-treated with 2,4,5,2',4',5'-hexachlorobiphenyl co-treated with PCB 180] results in decreased expression of DACT1 mRNA (PMID 25510870)
- [2,4,4'-trichlorobiphenyl co-treated with the compound co-treated with 2,4,5,2',5'-pentachlorobiphenyl co-treated with 2,2',3',4,4',5-hexachlorobiphenyl co-treated with 2,4,5,2',4',5'-hexachlorobiphenyl co-treated with PCB 180] results in decreased expression of DACT2 mRNA (PMID 25510870)
- [2,4,4'-trichlorobiphenyl co-treated with the compound co-treated with 2,4,5,2',5'-pentachlorobiphenyl co-treated with 2,2',3',4,4',5-hexachlorobiphenyl co-treated with 2,4,5,2',4',5'-hexachlorobiphenyl co-treated with PCB 180] results in decreased expression of DAO mRNA (PMID 25510870)
- [2,4,4'-trichlorobiphenyl co-treated with the compound co-treated with 2,4,5,2',5'-pentachlorobiphenyl co-treated with 2,2',3',4,4',5-hexachlorobiphenyl co-treated with 2,4,5,2',4',5'-hexachlorobiphenyl co-treated with PCB 180] results in increased expression of DAPK1 mRNA (PMID 25510870)
- [2,4,4'-trichlorobiphenyl co-treated with the compound co-treated with 2,4,5,2',5'-pentachlorobiphenyl co-treated with 2,2',3',4,4',5-hexachlorobiphenyl co-treated with 2,4,5,2',4',5'-hexachlorobiphenyl co-treated with PCB 180] results in increased expression of DBF4 mRNA (PMID 25510870)
- [2,4,4'-trichlorobiphenyl co-treated with the compound co-treated with 2,4,5,2',5'-pentachlorobiphenyl co-treated with 2,2',3',4,4',5-hexachlorobiphenyl co-treated with 2,4,5,2',4',5'-hexachlorobiphenyl co-treated with PCB 180] results in decreased expression of DBIL5 mRNA (PMID 25510870)
- [2,4,4'-trichlorobiphenyl co-treated with the compound co-treated with 2,4,5,2',5'-pentachlorobiphenyl co-treated with 2,2',3',4,4',5-hexachlorobiphenyl co-treated with 2,4,5,2',4',5'-hexachlorobiphenyl co-treated with PCB 180] results in increased expression of DBN1 mRNA (PMID 25510870)
- [2,4,4'-trichlorobiphenyl co-treated with the compound co-treated with 2,4,5,2',5'-pentachlorobiphenyl co-treated with 2,2',3',4,4',5-hexachlorobiphenyl co-treated with 2,4,5,2',4',5'-hexachlorobiphenyl co-treated with PCB 180] results in increased expression of DCAF17 mRNA (PMID 25510870)
- [2,4,4'-trichlorobiphenyl co-treated with the compound co-treated with 2,4,5,2',5'-pentachlorobiphenyl co-treated with 2,2',3',4,4',5-hexachlorobiphenyl co-treated with 2,4,5,2',4',5'-hexachlorobiphenyl co-treated with PCB 180] results in increased expression of DCK mRNA (PMID 25510870)
- [2,4,4'-trichlorobiphenyl co-treated with the compound co-treated with 2,4,5,2',5'-pentachlorobiphenyl co-treated with 2,2',3',4,4',5-hexachlorobiphenyl co-treated with 2,4,5,2',4',5'-hexachlorobiphenyl co-treated with PCB 180] results in decreased expression of DCPP1 mRNA (PMID 25510870)
- [2,4,4'-trichlorobiphenyl co-treated with the compound co-treated with 2,4,5,2',5'-pentachlorobiphenyl co-treated with 2,2',3',4,4',5-hexachlorobiphenyl co-treated with 2,4,5,2',4',5'-hexachlorobiphenyl co-treated with PCB 180] results in decreased expression of DCPS mRNA (PMID 25510870)
- [2,4,4'-trichlorobiphenyl co-treated with the compound co-treated with 2,4,5,2',5'-pentachlorobiphenyl co-treated with 2,2',3',4,4',5-hexachlorobiphenyl co-treated with 2,4,5,2',4',5'-hexachlorobiphenyl co-treated with PCB 180] results in increased expression of DCX mRNA (PMID 25510870)
- [2,4,4'-trichlorobiphenyl co-treated with the compound co-treated with 2,4,5,2',5'-pentachlorobiphenyl co-treated with 2,2',3',4,4',5-hexachlorobiphenyl co-treated with 2,4,5,2',4',5'-hexachlorobiphenyl co-treated with PCB 180] results in increased expression of DDIAS mRNA (PMID 25510870)
- [2,4,4'-trichlorobiphenyl co-treated with the compound co-treated with 2,4,5,2',5'-pentachlorobiphenyl co-treated with 2,2',3',4,4',5-hexachlorobiphenyl co-treated with 2,4,5,2',4',5'-hexachlorobiphenyl co-treated with PCB 180] results in increased expression of DDR2 mRNA (PMID 25510870)
- [2,4,4'-trichlorobiphenyl co-treated with the compound co-treated with 2,4,5,2',5'-pentachlorobiphenyl co-treated with 2,2',3',4,4',5-hexachlorobiphenyl co-treated with 2,4,5,2',4',5'-hexachlorobiphenyl co-treated with PCB 180] results in decreased expression of DDT mRNA (PMID 25510870)
- [2,4,4'-trichlorobiphenyl co-treated with the compound co-treated with 2,4,5,2',5'-pentachlorobiphenyl co-treated with 2,2',3',4,4',5-hexachlorobiphenyl co-treated with 2,4,5,2',4',5'-hexachlorobiphenyl co-treated with PCB 180] results in increased expression of DEFA-RS4 mRNA (PMID 25510870)
- [2,4,4'-trichlorobiphenyl co-treated with the compound co-treated with 2,4,5,2',5'-pentachlorobiphenyl co-treated with 2,2',3',4,4',5-hexachlorobiphenyl co-treated with 2,4,5,2',4',5'-hexachlorobiphenyl co-treated with PCB 180] results in decreased expression of DEFB10 mRNA (PMID 25510870)
- [2,4,4'-trichlorobiphenyl co-treated with the compound co-treated with 2,4,5,2',5'-pentachlorobiphenyl co-treated with 2,2',3',4,4',5-hexachlorobiphenyl co-treated with 2,4,5,2',4',5'-hexachlorobiphenyl co-treated with PCB 180] results in decreased expression of DEFB11 mRNA (PMID 25510870)
- [2,4,4'-trichlorobiphenyl co-treated with the compound co-treated with 2,4,5,2',5'-pentachlorobiphenyl co-treated with 2,2',3',4,4',5-hexachlorobiphenyl co-treated with 2,4,5,2',4',5'-hexachlorobiphenyl co-treated with PCB 180] results in decreased expression of DEFB14 mRNA (PMID 25510870)
- [2,4,4'-trichlorobiphenyl co-treated with the compound co-treated with 2,4,5,2',5'-pentachlorobiphenyl co-treated with 2,2',3',4,4',5-hexachlorobiphenyl co-treated with 2,4,5,2',4',5'-hexachlorobiphenyl co-treated with PCB 180] results in decreased expression of DEFB37 mRNA (PMID 25510870)
- [2,4,4'-trichlorobiphenyl co-treated with the compound co-treated with 2,4,5,2',5'-pentachlorobiphenyl co-treated with 2,2',3',4,4',5-hexachlorobiphenyl co-treated with 2,4,5,2',4',5'-hexachlorobiphenyl co-treated with PCB 180] results in decreased expression of DEFB41 mRNA (PMID 25510870)
- [2,4,4'-trichlorobiphenyl co-treated with the compound co-treated with 2,4,5,2',5'-pentachlorobiphenyl co-treated with 2,2',3',4,4',5-hexachlorobiphenyl co-treated with 2,4,5,2',4',5'-hexachlorobiphenyl co-treated with PCB 180] results in increased expression of DEPDC1A mRNA (PMID 25510870)
- [2,4,4'-trichlorobiphenyl co-treated with the compound co-treated with 2,4,5,2',5'-pentachlorobiphenyl co-treated with 2,2',3',4,4',5-hexachlorobiphenyl co-treated with 2,4,5,2',4',5'-hexachlorobiphenyl co-treated with PCB 180] results in decreased expression of DEUP1 mRNA (PMID 25510870)
- [2,4,4'-trichlorobiphenyl co-treated with the compound co-treated with 2,4,5,2',5'-pentachlorobiphenyl co-treated with 2,2',3',4,4',5-hexachlorobiphenyl co-treated with 2,4,5,2',4',5'-hexachlorobiphenyl co-treated with PCB 180] results in decreased expression of DGKG mRNA (PMID 25510870)
- [2,4,4'-trichlorobiphenyl co-treated with the compound co-treated with 2,4,5,2',5'-pentachlorobiphenyl co-treated with 2,2',3',4,4',5-hexachlorobiphenyl co-treated with 2,4,5,2',4',5'-hexachlorobiphenyl co-treated with PCB 180] results in decreased expression of DIP2B mRNA (PMID 25510870)
- [2,4,4'-trichlorobiphenyl co-treated with the compound co-treated with 2,4,5,2',5'-pentachlorobiphenyl co-treated with 2,2',3',4,4',5-hexachlorobiphenyl co-treated with 2,4,5,2',4',5'-hexachlorobiphenyl co-treated with PCB 180] results in decreased expression of DIRAS2 mRNA (PMID 25510870)
- [2,4,4'-trichlorobiphenyl co-treated with the compound co-treated with 2,4,5,2',5'-pentachlorobiphenyl co-treated with 2,2',3',4,4',5-hexachlorobiphenyl co-treated with 2,4,5,2',4',5'-hexachlorobiphenyl co-treated with PCB 180] results in increased expression of DISC1 mRNA (PMID 25510870)
- [2,4,4'-trichlorobiphenyl co-treated with the compound co-treated with 2,4,5,2',5'-pentachlorobiphenyl co-treated with 2,2',3',4,4',5-hexachlorobiphenyl co-treated with 2,4,5,2',4',5'-hexachlorobiphenyl co-treated with PCB 180] results in decreased expression of DISP2 mRNA (PMID 25510870)
- [2,4,4'-trichlorobiphenyl co-treated with the compound co-treated with 2,4,5,2',5'-pentachlorobiphenyl co-treated with 2,2',3',4,4',5-hexachlorobiphenyl co-treated with 2,4,5,2',4',5'-hexachlorobiphenyl co-treated with PCB 180] results in decreased expression of DKK4 mRNA (PMID 25510870)
- [2,4,4'-trichlorobiphenyl co-treated with the compound co-treated with 2,4,5,2',5'-pentachlorobiphenyl co-treated with 2,2',3',4,4',5-hexachlorobiphenyl co-treated with 2,4,5,2',4',5'-hexachlorobiphenyl co-treated with PCB 180] results in increased expression of DLEU2 mRNA (PMID 25510870)
- [2,4,4'-trichlorobiphenyl co-treated with the compound co-treated with 2,4,5,2',5'-pentachlorobiphenyl co-treated with 2,2',3',4,4',5-hexachlorobiphenyl co-treated with 2,4,5,2',4',5'-hexachlorobiphenyl co-treated with PCB 180] results in decreased expression of DLEU7 mRNA (PMID 25510870)
- [2,4,4'-trichlorobiphenyl co-treated with the compound co-treated with 2,4,5,2',5'-pentachlorobiphenyl co-treated with 2,2',3',4,4',5-hexachlorobiphenyl co-treated with 2,4,5,2',4',5'-hexachlorobiphenyl co-treated with PCB 180] results in decreased expression of DLG2 mRNA (PMID 25510870)
- [2,4,4'-trichlorobiphenyl co-treated with the compound co-treated with 2,4,5,2',5'-pentachlorobiphenyl co-treated with 2,2',3',4,4',5-hexachlorobiphenyl co-treated with 2,4,5,2',4',5'-hexachlorobiphenyl co-treated with PCB 180] results in increased expression of DLGAP5 mRNA (PMID 25510870)
- [2,4,4'-trichlorobiphenyl co-treated with the compound co-treated with 2,4,5,2',5'-pentachlorobiphenyl co-treated with 2,2',3',4,4',5-hexachlorobiphenyl co-treated with 2,4,5,2',4',5'-hexachlorobiphenyl co-treated with PCB 180] results in decreased expression of DMD mRNA (PMID 25510870)
- [2,4,4'-trichlorobiphenyl co-treated with the compound co-treated with 2,4,5,2',5'-pentachlorobiphenyl co-treated with 2,2',3',4,4',5-hexachlorobiphenyl co-treated with 2,4,5,2',4',5'-hexachlorobiphenyl co-treated with PCB 180] results in decreased expression of DMRTC1B mRNA (PMID 25510870)
- [2,4,4'-trichlorobiphenyl co-treated with the compound co-treated with 2,4,5,2',5'-pentachlorobiphenyl co-treated with 2,2',3',4,4',5-hexachlorobiphenyl co-treated with 2,4,5,2',4',5'-hexachlorobiphenyl co-treated with PCB 180] results in decreased expression of DNAH8 mRNA (PMID 25510870)
- [2,4,4'-trichlorobiphenyl co-treated with the compound co-treated with 2,4,5,2',5'-pentachlorobiphenyl co-treated with 2,2',3',4,4',5-hexachlorobiphenyl co-treated with 2,4,5,2',4',5'-hexachlorobiphenyl co-treated with PCB 180] results in decreased expression of DNAJC27 mRNA (PMID 25510870)
- [2,4,4'-trichlorobiphenyl co-treated with the compound co-treated with 2,4,5,2',5'-pentachlorobiphenyl co-treated with 2,2',3',4,4',5-hexachlorobiphenyl co-treated with 2,4,5,2',4',5'-hexachlorobiphenyl co-treated with PCB 180] results in decreased expression of DNAJC6 mRNA (PMID 25510870)
- [2,4,4'-trichlorobiphenyl co-treated with the compound co-treated with 2,4,5,2',5'-pentachlorobiphenyl co-treated with 2,2',3',4,4',5-hexachlorobiphenyl co-treated with 2,4,5,2',4',5'-hexachlorobiphenyl co-treated with PCB 180] results in decreased expression of DNASE2B mRNA (PMID 25510870)
- [2,4,4'-trichlorobiphenyl co-treated with the compound co-treated with 2,4,5,2',5'-pentachlorobiphenyl co-treated with 2,2',3',4,4',5-hexachlorobiphenyl co-treated with 2,4,5,2',4',5'-hexachlorobiphenyl co-treated with PCB 180] results in increased expression of DNMT3B mRNA (PMID 25510870)
- [2,4,4'-trichlorobiphenyl co-treated with the compound co-treated with 2,4,5,2',5'-pentachlorobiphenyl co-treated with 2,2',3',4,4',5-hexachlorobiphenyl co-treated with 2,4,5,2',4',5'-hexachlorobiphenyl co-treated with PCB 180] results in decreased expression of DNMT3L mRNA (PMID 25510870)
- [2,4,4'-trichlorobiphenyl co-treated with the compound co-treated with 2,4,5,2',5'-pentachlorobiphenyl co-treated with 2,2',3',4,4',5-hexachlorobiphenyl co-treated with 2,4,5,2',4',5'-hexachlorobiphenyl co-treated with PCB 180] results in increased expression of DOCK11 mRNA (PMID 25510870)
- [2,4,4'-trichlorobiphenyl co-treated with the compound co-treated with 2,4,5,2',5'-pentachlorobiphenyl co-treated with 2,2',3',4,4',5-hexachlorobiphenyl co-treated with 2,4,5,2',4',5'-hexachlorobiphenyl co-treated with PCB 180] results in increased expression of DOCK7 mRNA (PMID 25510870)
- [2,4,4'-trichlorobiphenyl co-treated with the compound co-treated with 2,4,5,2',5'-pentachlorobiphenyl co-treated with 2,2',3',4,4',5-hexachlorobiphenyl co-treated with 2,4,5,2',4',5'-hexachlorobiphenyl co-treated with PCB 180] results in decreased expression of DOK3 mRNA (PMID 25510870)
- [2,4,4'-trichlorobiphenyl co-treated with the compound co-treated with 2,4,5,2',5'-pentachlorobiphenyl co-treated with 2,2',3',4,4',5-hexachlorobiphenyl co-treated with 2,4,5,2',4',5'-hexachlorobiphenyl co-treated with PCB 180] results in decreased expression of DOK6 mRNA (PMID 25510870)
- [2,4,4'-trichlorobiphenyl co-treated with the compound co-treated with 2,4,5,2',5'-pentachlorobiphenyl co-treated with 2,2',3',4,4',5-hexachlorobiphenyl co-treated with 2,4,5,2',4',5'-hexachlorobiphenyl co-treated with PCB 180] results in increased expression of DPH5 mRNA (PMID 25510870)

Compound: 2,5,2',5'-tetrachlorobiphenyl (MeSH C009407)
